# Npc1b, Niemann-Pick type C-1b (Drosophila melanogaster)

Lipid-related gene in the LIPID MAPS Proteome Database (LMP009053). Gene ID 33072. UniProt Q9VRC9.

Synonyms: 151; 4; 7; AF2/19; CG12092; Dmel\CG12092; dncp1b; l(1)19Ec; l(1)2-3; l(1)R-9-28; l151; l152; lN5; lt2-14a; npc1b; NPC1b; Q256; R-9-28; R9-28
Map Location: 19E5-19E5
GO function: hedgehog receptor activity (IEA)
GO process: central nervous system development (IMP); dorsal closure (IMP); intestinal cholesterol absorption (IMP); peripheral nervous system development (IMP)
GO component: integral component of membrane (IEA)
Domains: Patched; Sterol-sensing domain